Relations of Homo sapiens HHEX in Comparative Toxicogenomics Database, through Pathway Commons
Gene-to-gene relations here were derived automatically, often by joining two papers through a shared chemical. They need not mean that one gene acts on the other.

HHEX has its expression controlled by NOG [PMID 27188386]; NR1H4 [PMID 19072826]; PIK3CA [PMID 20453058].
HHEX has its state changed by HSD11B1 [PMID 19072826, 21453287].
HHEX is affected by (-)-epigallocatechin 3-gallate [PMID 22079256]; 2,3,7,8-tetrachlorodibenzodioxine [PMID 17101203, 21215274, 21724226, 33387578, 34747641]; 2-palmitoylglycerol [PMID 37199045]; 5-azacytidine [PMID 27590069]; CGP 52608 [PMID 28238834]; Delta(9)-tetrahydrocannabinol [PMID 32103029]; S-(1,2-dichlorovinyl)-L-cysteine [PMID 35811015]; Silver [PMID 26014281]; aflatoxin B1 [PMID 27153756, 34214637]; all-trans-retinoic acid [PMID 15894607, 16854221, 17218384, 21934132, 31600526]; azathioprine [PMID 22623647]; belinostat [PMID 26272509, 27188386]; benzo[a]pyrene [PMID 21632981, 27901495]; bisphenol A [PMID 30903817]; chenodeoxycholic acid [PMID 19072826]; cobalt dichloride [PMID 19320972]; copper(II) sulfate [PMID 19549813]; cyclosporin A [PMID 20106945, 21632981, 25562108, 27989131]; diazinon [PMID 22964155]; dorsomorphin [PMID 27188386]; entinostat [PMID 26272509, 27188386]; ethyl methanesulfonate [PMID 23649840]; leflunomide [PMID 28988120]; lipopolysaccharide [PMID 35811015]; nickel atom [PMID 23195993].
HHEX is affected by phenylmercury acetate [PMID 26272509, 27188386]; potassium chromate [PMID 22079256]; quercetin [PMID 21632981]; silicon dioxide [PMID 25895662]; sodium arsenite [PMID 29301061]; sulforaphane [PMID 31838189]; trichostatin A [PMID 16854221, 24935251]; valproic acid [PMID 17963808, 24935251, 25979313, 29154799].
HHEX is in a complex with NR1H4; RORA.